C1b-C4a:C1c+*-*+O4a:C1b-C1b
KEGG reaction class RC00775 (atom-type changes at the reaction centre, the different atoms and the matched atoms)

[Substrate-product pairs]
  Cholesterol / 4-Methylpentanal

[Reactions]
  Cholesterol + 3 Oxygen + 6 H+ + 6 Reduced adrenal ferredoxin <=> 4-Methylpentanal + Pregnenolone + 4 H2O + 6 Oxidized adrenal ferredoxin (R02724)
